A drug

Properties
Formula: CO5P. 3Na
Exact mass: 191.9176
Mol weight: 191.95

Efficacy
Antiviral, DNA polymerase inhibitor

Diseases
CMV retinitis
HSV infections

Targets
HCMV DNA polymerase

Pathways of the targets
Viral replication (ko03240)

Class
Antiviral
DG01937  Anti-cytomegalovirus agent

This drug is Foscarnet sodium (USP/INN).
KEGG drug D00579
Also called: Foscavir (TN)

Classification
Anatomical Therapeutic Chemical (ATC) classification > J ANTIINFECTIVES FOR SYSTEMIC USE > J05 ANTIVIRALS FOR SYSTEMIC USE > J05A DIRECT ACTING ANTIVIRALS > J05AD Phosphonic acid derivatives > J05AD01 Foscarnet
Drug groups > Antiviral > DG01937  Anti-cytomegalovirus agent > DG00651  Foscarnet
Antimicrobials > Antivirals > Genome replication inhibitor > Herpesvirus DNA polymerase inhibitor

Comment
Phosphonic acid derivative
ATC code: J05AD01
Chemical structure group: DG00651
Product (DG00651): D02267<JP/US>

Cross-references
CAS: 63585-09-1
PubChem: 7847645
LigandBox: D00579
NIKKAJI: J19.447F
